Organism: Trichormus variabilis (strain ATCC 29413 / PCC 7937) (Anabaena variabilis)

Sub-pathway: pyridoxal 5'-phosphate from pyridoxamine 5'-phosphate
Step 1 of 1: Pyridoxine/pyridoxamine 5'-phosphate oxidase, gene pdxH (Ava_0557), UniProt Q3MFQ5, EC 1.4.3.5
  pyridoxamine 5'-phosphate + O2 + H2O = pyridoxal 5'-phosphate + H2O2 + NH4(+) [RHEA:15817]
  pyridoxine 5'-phosphate + O2 = pyridoxal 5'-phosphate + H2O2 [RHEA:15149]
  Cofactors: FMN
  Function: Catalyzes the oxidation of either pyridoxine 5'-phosphate (PNP) or pyridoxamine 5'-phosphate (PMP) into pyridoxal 5'-phosphate (PLP).
  Evidence for the pathway: by sequence model

Sub-pathway: pyridoxal 5'-phosphate from pyridoxine 5'-phosphate
Step 1 of 1: Pyridoxine/pyridoxamine 5'-phosphate oxidase, gene pdxH (Ava_0557), UniProt Q3MFQ5, EC 1.4.3.5
  pyridoxamine 5'-phosphate + O2 + H2O = pyridoxal 5'-phosphate + H2O2 + NH4(+) [RHEA:15817]
  pyridoxine 5'-phosphate + O2 = pyridoxal 5'-phosphate + H2O2 [RHEA:15149]
  Cofactors: FMN
  Function: Catalyzes the oxidation of either pyridoxine 5'-phosphate (PNP) or pyridoxamine 5'-phosphate (PMP) into pyridoxal 5'-phosphate (PLP).
  Evidence for the pathway: by sequence model

Pathway: pyridoxal 5'-phosphate salvage (cofactor metabolism) in Trichormus variabilis (strain ATCC 29413 / PCC 7937) (Anabaena variabilis).
